Gluconeogenesis in Bartonella quintana (strain Toulouse) (Rochalimaea quintana)

Class: Carbohydrate biosynthesis

Member: Glucose-6-phosphate isomerase, gene pgi (BQ01300), UniProt Q6G0T9, EC 5.3.1.9
  alpha-D-glucose 6-phosphate = beta-D-fructose 6-phosphate [RHEA:11816]
  Location: Cytoplasm
  Evidence for the pathway: by sequence model
Member: Triosephosphate isomerase, gene tpiA (BQ04840), UniProt Q6G029, EC 5.3.1.1
  D-glyceraldehyde 3-phosphate = dihydroxyacetone phosphate [RHEA:18585]
  Location: Cytoplasm
  Evidence for the pathway: by sequence model
